Organism: Homo sapiens
Source: ICELLNET, functional category of intercellular communication
Parent category: ligand

Members (2):
NECTIN2, NECTIN3

Category: checkpoint nectin